PI4KB (Homo sapiens): relations recorded in Comparative Toxicogenomics Database
This database curates links between chemicals and genes. Its gene-to-gene pairs are inferred by rule, often only because both genes are linked to the same chemical, so the cited papers may not show a direct effect.

PI4KB has its expression controlled by INS [PMID 28628672]; PPARA [PMID 19710929]; TP53 [PMID 15016801].
PI4KB has its state changed by ABCB1 [PMID 25728017, 28903495]; ALAD [PMID 16341691, 19515364, 20510440, 28903495, 30025905, 30081045]; ALDH2 [PMID 28212632, 28903495]; BACH1 [PMID 28903495, 36096218]; GCLM [PMID 25728017, 28903495]; GSTT1 [PMID 25728017, 28903495]; HECTD4 [PMID 28212632, 28903495]; MT2A [PMID 22005883, 28903495]; MYL2 [PMID 28212632, 28903495]; OGA; SLC11A2 [PMID 25483413, 28903495]; SLC4A7 [PMID 17687451, 28903495]; STIM1 [PMID 24953315, 28903495]; TRPC1 [PMID 24953315, 28903495]; VDR [PMID 19515364, 20692022, 23433214, 28903495].
PI4KB is affected by (+)-catechin [PMID 24763279]; 3-isobutyl-1-methyl-7H-xanthine [PMID 28628672]; 5-fluorouracil; FR900359 [PMID 37730182]; N(alpha)-methyl-L-tryptophan [PMID 31054353]; Vitamin E [PMID 19244175]; acetylsalicylic acid [PMID 15928584]; all-trans-retinoic acid [PMID 33167477]; bisphenol A [PMID 28628672]; bortezomib [PMID 20977926]; caffeine [PMID 35688186]; cisplatin [PMID 27392435]; coumarin [PMID 35688186]; dexamethasone [PMID 28628672]; doxorubicin [PMID 29803840]; enzyme inhibitor [PMID 23301498]; indometacin [PMID 28628672]; lead(0) [PMID 28903495]; leflunomide [PMID 28988120]; paracetamol [PMID 22230336]; pirinixic acid [PMID 19710929].